# GMFB
Type: protein
Organism: Homo sapiens
Identifier: P60983
Protein name: Glia maturation factor beta

Curated causal relations that act on it:
1. PRKACA (cAMP-dependent protein kinase catalytic subunit alpha) up-regulates the activity of GMFB by phosphorylation at Thr27 (KFRFRKEtNNAAIIM), Ser83 (QHDDGRVsYPLCFIF).
  Evidence (PMID 9030586; in vitro): Protein kinase A (PKA)-phosphorylated GMF is a potent inhibitor of extracellular signal-regulated kinase (ERK) and enhancer of p38; both are subfamilies of mitogen-activated protein (MAP) kinase, suggesting GMF as a bifunctional regulator of the MAP kinase cascades. PKA is capable of phosphorylating threonine 26 and serine 82.
2. CSNK2A1 (Casein kinase II subunit alpha) acts, with unknown effect, on GMFB by phosphorylation at Ser53 (DEELEGIsPDELKDE).
  Evidence (PMID 7598724; in vitro): We report that recombinant glia maturation factor (GMF), a 17-kD brain protein, can be phosphorylated in vitro at the serine residue by protein kinase C (PKC), protein kinase A (PKA), and casein kinase II (CKII), and at the threonine residue by p90 ribosomal S6 kinase (RSK).
3. PRKCA (Protein kinase C alpha type) acts, with unknown effect, on GMFB by phosphorylation at Ser53 (DEELEGIsPDELKDE), Ser72 (QPRFIVYsYKYQHDD), Thr27 (KFRFRKEtNNAAIIM).
  Evidence (PMID 9030586; in vitro): Using synthetic peptide fragments containing putative phosphorylation sites of GMF, we demonstrate that PKA is capable of phosphorylating threonine 26 and serine 82, whereas PKC, p90 ribosomal S6 kinase, and casein kinase II, can phosphorylate serine 71, threonine 26, and serine 52, respectively.